alpha-nicotyrine
Sus scrofa, Comparative Toxicogenomics Database, MeSH C008615

Effects on cell and tissue processes:
- [deoxynivalenol affects regulation of metabolic process] which results in decreased abundance of alpha-nicotyrine, in Serum (PMID 35307453)
